Organism: Homo sapiens
Source: UniProt keyword, keyword

Members (4):
- B3GLCT, HSD17B14, POFUT1, POFUT2

Category: Fucose metabolism